Pathway figure: Pathological pathway of “Lipid-toxicity Inflammation” or “Dampness-heat Syndrome”—Insulin Resistance-Metabolic disease
Paper: Mechanism and Basis of Traditional Chinese Medicine Against Obesity: Prevention and Treatment Strategies. Chang-hua Zhang, et al. Front Pharmacol. 2021;12:615895. PMC7982543, F3
Candidate Homo sapiens genes, from OCR of the figure and alias matching: TLR2, TLR4, UNK, IL1B

Caption: Pathological pathway of “Lipid-toxicity Inflammation” or “Dampness-heat Syndrome”—Insulin Resistance-Metabolic disease. We try to explain the classic theory of TCM by using modern western medicine (MWM). In obese patients with dampness heat syndrome, a large amount of free fatty acid (FFA) is produced in the body, causing lipotoxicity, called “lipid toxicity or Fei Du”. A large amount of FFA may cause chronic low-grade systemic inflammation, which causes “heat” as one symptom of inflammation. These may be the modern medical interpretation of “fat makes people hot” in dampness heat syndrome. The severity of obesity-type metabolic disorders (diabetes, fatty liver, obesity) reflects the degree of inflammatory injury. The activation of various inflammatory signaling cascades in chronic low-grade systemic inflammation leads to the activation of NF-κB, Jun N-terminal kinase (JNK), and inflammatory bodies, thereby causing insulin resistance. The common pathological feature of obese metabolic disorders is chronic low-grade inflammation and insulin resistance. IR, insulin receptor; IRS, insulin receptor substrate; FFA, free fatty acids. The signal pathway map here was generated by Adobe Illustrator software.
